SPHK1
Type: protein
Organism: Homo sapiens
Identifier: Q9NYA1
Protein name: Sphingosine kinase 1

Curated causal relations that act on it:
RPS6KC1 (Inactive ribosomal protein S6 kinase delta-1) up-regulates the activity of SPHK1 by binding.
  Evidence (PMID 12077123; Chlorocebus aethiops, COS-7 cell; In vitro protein kinase assay showing that RPK118 has no protein kinase activity.): The PSK2 domain of RPK118 is required for binding to SPHK1 as demonstrated by the results from immunoprecipitation analyses (Fig. 6) as well as yeast two-hybrid screening (Fig. 1A). The overexpression of RPK118 in COS7 cells did not cause any change in the intracellular content of SPP with repeated experiments, and RPK118 binding to SPHK1 did not alter the enzymatic activity of SPHK1 in vitro (data not shown), suggesting that RPK118 may function only as an adaptor molecule for SPHK1

EIF2AK2 (Interferon-induced, double-stranded RNA-activated protein kinase) up-regulates the activity of SPHK1 by phosphorylation at Ser225 (VGSKTPAsPVVVQQG).
  Evidence (PMID 32801355; Homo sapiens): This suggests that PKR is critical in the phosphorylation of SPHK1 at Ser225. We confirmed that phosphorylated PKR activates SPHK1 kinase activity, but it remained necessary to determine whether there has mutual correlation or any reciprocal effect between these two kinases in stressed cells.

ERK1/2 (protein family: MAPK3, MAPK1) up-regulates SPHK1 by phosphorylation at Ser225 (VGSKTPAsPVVVQQG).
  Evidence (PMID 14532121; Homo sapiens): Activation of sphingosine kinase 1 by erk1/2-mediated phosphorylation.

Gbeta (protein family: GNB5, GNB3, GNB1, GNB2, GNB4) up-regulates SPHK1 by phosphorylation.
  Evidence (PMID 14532121; Homo sapiens; inferred from 70% family members): Activation of sphingosine kinase 1 by erk1/2-mediated phosphorylation.

MAPK1 (Mitogen-activated protein kinase 1) up-regulates SPHK1 by phosphorylation at Ser225 (VGSKTPAsPVVVQQG).
  Evidence (PMID 14532121; Homo sapiens): Activation of sphingosine kinase 1 by erk1/2-mediated phosphorylation.

MAPK3 (Mitogen-activated protein kinase 3) up-regulates SPHK1 by phosphorylation at Ser225 (VGSKTPAsPVVVQQG).
  Evidence (PMID 14532121; Homo sapiens): Activation of sphingosine kinase 1 by erk1/2-mediated phosphorylation.

KLF14 (Krueppel-like factor 14) increases the expression of SPHK1 by transcriptional regulation.
  Evidence (PMID 24759103; Homo sapiens, HEK-293 cell): KLF14 Is a Transcriptional Activator of SK1 Gene Expression in Endothelial Cells

FHL2 (Four and a half LIM domains protein 2) down-regulates the activity of SPHK1 by binding.
  Evidence (PMID 16888242; Mus musculus, heart): FHL2/SLIM3 decreases cardiomyocyte survival by inhibitory interaction with sphingosine kinase-1.

hsa-miR-101-5p (microRNA) represses the expression of SPHK1 by post transcriptional regulation.
  Evidence (PMID 26071354; Homo sapiens, HT-29 cell): Together, these results indicate that miR-101 exerts its anti-CRC activities probably through down-regulating SphK1.

hsa-miR-124-5p (microRNA) represses the expression of SPHK1 by post transcriptional regulation.
  Evidence (PMID 22450659; Homo sapiens, SGC-7901 cell): The key finding of the present study was that up- regulation of miR-124 could repress SPHK1 expression by directly targeting the 3′-UTR of SPHK1. In addition, we found that over-expressing miR-124 inhibited proliferation and the anchorage independent growth of gastric cancer cells. proliferation and the anchorage-independent grow

hsa-miR-125b-5p (microRNA) represses the expression of SPHK1 by post transcriptional regulation.
  Evidence (PMID 26807182; Homo sapiens, Hep-G2 cell): Together, these data indicate that miR-125b directly interacts with SphK1 mRNA and suppresses SphK1 protein expression.

hsa-miR-506-5p (microRNA) represses the expression of SPHK1 by post transcriptional regulation.
  Evidence (PMID 26549227; Homo sapiens, Hep-G2 cell): We conclude that miR-506 depresses the angiogenesis of liver cancer through targeting 3' UTR of SPHK1 mRNA.